translocon-associated protein subunit alpha
KEGG ortholog K13249
Symbol: SSR1

Pathways:
- Protein processing in endoplasmic reticulum (map04141)

Functional classification:
- KEGG Orthology (KO) > Brite Hierarchies > Protein families: genetic information processing > Membrane trafficking
- Membrane trafficking > Endoplasmic reticulum (ER) - Golgi transport > Others > TRAP complex

Genes in model organisms:
- Homo sapiens (human): SSR1
- Mus musculus (house mouse): Ssr1
- Drosophila melanogaster (fruit fly): l(1)G0320
- Caenorhabditis elegans (nematode): trap-1
- Arabidopsis thaliana (thale cress): AT2G16595, AT2G21160
- Rattus norvegicus (rat): Ssr1
- Danio rerio (zebrafish): ssr1
- Oryza sativa japonica (Japanese rice): 4342072

References:
- Hirama T et al. Translocon-associated protein alpha transcripts are induced by granulocyte-macrophage colony-stimulating factor and exhibit complex alternative  polyadenylation. FEBS Lett 455:223-7 (1999) doi:10.1016/s0014-5793(99)00885-6
- Nagasawa K et al. Simultaneous induction of the four subunits of the TRAP complex by ER stress accelerates ER degradation. EMBO Rep 8:483-9 (2007) doi:10.1038/sj.embor.7400933
